N-phenyl-4-(quinolin-2-ylmethyl)piperazine-1-carboxamide
organism not stated, Comparative Toxicogenomics Database, MeSH C525147

N-phenyl-4-(quinolin-2-ylmethyl)piperazine-1-carboxamide results in decreased activity of protein:
- FAAH (PMID 27659731)
